MNXR205929: reaction in the MetaNetX namespace

Reaction: Lysopc A C28:1 (Delta 5) + cholesterol ester = Phosphatidylcholine + cholesterol
Not balanced or not checked.

The same reaction in each source database:
- VMH LCAT52e: cholesterol + Phosphatidylcholine => cholesterol ester + Lysopc A C28:1 (Delta 5)
